Compound: Halothane
KEGG compound C07515

[Properties]
  Formula: C2HBrClF3
  Exact mass: 195.8902
  Mol weight: 197.38

[Comment]
  Same as: D00542

[Cross-references]
  CAS: 151-67-7
  PubChem: 9718
  ChEBI: 5615
  NIKKAJI: J2.555K
